7-methoxy-4-(aminomethyl)coumarin
Homo sapiens, Comparative Toxicogenomics Database, MeSH C120605

Interactions in context:
- CYP2D6 protein results in increased metabolism of 7-methoxy-4-(aminomethyl)coumarin (PMID 23850985)
- [CYP2D6 protein results in increased metabolism of 7-methoxy-4-(aminomethyl)coumarin] which results in increased chemical synthesis of Coumarins (PMID 23850985)
- Quinidine inhibits the reaction [[CYP2D6 protein results in increased metabolism of 7-methoxy-4-(aminomethyl)coumarin] which results in increased chemical synthesis of Coumarins] (PMID 23850985)
